Kinetic measurements of one enzymatic reaction
Schistosoma haematobium: enzyme.
  - forward direction
Schistosoma japonicum: enzyme.
  - forward direction
Schistosoma mansoni: enzyme, Smp_089320 (V9PWX7).
  - forward direction

Reaction: 3'-Phosphoadenylyl sulfate + (S)-Oxamniquine <-> Adenosine 3',5'-bisphosphate + (S)-Oxamniquine sulfate (SABIO-RK)